EC 2.3.1.180: beta-ketoacyl-[acyl-carrier-protein] synthase III (BRENDA) (part 11 of 12)
Reaction: acetyl-CoA + a malonyl-[acyl-carrier protein] = an acetoacetyl-[acyl-carrier protein] + CoA + CO2

Names used (continued):
- beta-ketoacyl-ACP synthase III; Escherichia coli, Enterococcus faecalis, Xanthomonas oryzae pv. oryzae, Staphylococcus aureus, Neisseria meningitidis, Streptococcus pneumoniae, Streptococcus pyogenes, Mycobacterium tuberculosis, Plasmodium falciparum, Micrococcus luteus, Pseudomonas aeruginosa, Bacillus subtilis, Haemophilus influenzae, Chlorella variabilis, Pseudomonas putida, Streptomyces coelicolor, Streptomyces griseus, Streptomyces peucetius, Streptomyces albus, Streptomyces viridochromogenes, Streptomyces antibioticus, Pseudomonas chlororaphis subsp. aurantiaca, Micromonospora echinospora, Corallococcus coralloides, Streptomyces tendae, Streptomyces toxytricini, Streptomyces galilaeus, Micromonospora carbonacea, Streptomyces sp. MA347, Streptomyces nodosus subsp. asukaensis, Streptomyces sp. KCTC 11604BP, Streptomyces sp. SN-593, Myxococcus fulvus, Streptomyces sp. 88-682, Micromonospora maris, Streptomyces sp. NRRL 11266, Actinomadura kijaniata, Streptomyces sp. CL190, Polymorphospora rubra, Streptomyces sp. SF2575, Streptomyces pactum, Dactylosporangium aurantiacum subsp. hamdenensis, Actinoplanes deccanensis, Streptomyces sp. NRRL 12068, Streptomyces sp. A2991200, Streptomyces sp. CM020, Streptomyces roseofulvus, Streptomyces griseoruber [Janson 2000, Nie 2005, Huynh 2009, Singh 2008, Veyron-Churlet 2009, Lee 2009c, Pereira 2012, Wang 2013, Misra 2013, Cao 2016, Nofiani 2019]
- beta-ketoacyl-ACP synthase III-like protein; Streptomyces pactum [Abugrain 2017]
- beta-ketoacyl-ACP-synthase III; Mycobacterium tuberculosis, Escherichia coli, Streptococcus gordonii [Alhamadsheh 2007a, Ramamoorthy 2013, Shamim 2015]
- beta-ketoacyl-acyl carrier protein (ACP) synthase III; Jatropha curcas [Li 2008]
- beta-ketoacyl-acyl carrier protein synthase III; Streptomyces glaucescens, Bacillus subtilis, Streptococcus pneumoniae, Staphylococcus aureus, Escherichia coli, Lactococcus lactis ssp. lactis, Mycobacterium tuberculosis, Lactiplantibacillus plantarum, Escherichia coli K-12, Enterococcus faecalis, Cuphea lanceolata, Pisum sativum, Neisseria meningitidis, Streptococcus pyogenes, Plasmodium falciparum, Lactococcus lactis, Helianthus annuus, Pseudomonas aeruginosa, Yersinia pestis, Streptomyces pactum, Acinetobacter baumannii [Han 1998, Choi 2000a, Smirnova 2001, Khandekar 2001, He 2002, Lai 2003, Brown 2005, Musayev 2005, Qiu 2005, Kiatpapan 2001, Khandekar 2000, Tsay 1992, Heath 1996, Qiu 1999, Scarsdale 2001, Nie 2005, Qiu 2001, Brueck 1996, Jones 2003, Davies 2000, Lee 2009a, Lee 2009b, Li 2009, Singh 2008, Veyron-Churlet 2009]
- beta-ketoacyl-acyl carrier protein synthase III; further papers [Lee 2009c, Du 2010, Lv 2010, Yang 2012, Li 2011a, Li 2011b, Zhang 2011, Li 2012, Gonzalez-Mellado 2010, Song 2014, Mittal 2015, Nanson 2015, Abugrain 2017, Zhou 2017, Lee 2018]
- beta-ketoacyl-acyl carrier protein synthase III (also catalyzing acetyl-CoA:ACP transacylase reaction); Plasmodium falciparum [Du 2010]
- beta-ketoacyl-acyl carrier protein synthase-III; Streptomyces toxytricini [Zhang 2019]
- beta-ketoacyl:acyl carrier protein synthase III; Streptomyces peucetius [Bao 1999]
- beta-ketoacylacylcarrier protein synthase III; Escherichia coli [BRENDA reference 702601]
- beta-ketobutyryl-ACP synthase; Escherichia coli [Davies 2000]
- BomK; Streptomyces sp. NRRL 12068 [Nofiani 2019]
- CalO4; Micromonospora echinospora [Nofiani 2019]
- CerJ; Streptomyces tendae [Nofiani 2019]
- ChlB3; Streptomyces antibioticus [Nofiani 2019]
- ChlB6; Streptomyces antibioticus [Nofiani 2019]
- CorB; Corallococcus coralloides [Nofiani 2019]
- DarB; Pseudomonas chlororaphis subsp. aurantiaca [Nofiani 2019]
- DpsC; Streptomyces peucetius [Bao 1999, Nofiani 2019]
- ecFabH; Escherichia coli [Alhamadsheh 2007b, Castillo 2008]
- ecKAS III; Escherichia coli [Cheng 2013]
- efFabH; Enterococcus faecium [Castillo 2008]
- EsmD1; Streptomyces antibioticus [Nofiani 2019]
- EvrI; Micromonospora carbonacea [Nofiani 2019]
- FabH; Streptomyces glaucescens, Bacillus subtilis, Streptococcus pneumoniae, Staphylococcus aureus, Escherichia coli, Lactococcus lactis ssp. lactis, Mycobacterium tuberculosis, Streptomyces coelicolor, Plasmodium falciparum, Enterococcus faecalis, Xanthomonas oryzae pv. oryzae, Arabidopsis thaliana, Neisseria meningitidis, Streptococcus pyogenes, Listeria monocytogenes, Francisella tularensis subsp. holarctica, Micrococcus luteus, Pseudomonas aeruginosa, Haemophilus influenzae, Chlorella variabilis, Streptococcus gordonii, Synechococcus sp., Yersinia pestis, Shewanella oneidensis, Ralstonia solanacearum [Han 1998, Choi 2000a, Khandekar 2001, He 2002, Lai 2003, Brown 2005, Musayev 2005, Qiu 2005, Janson 2000, He 2004, Nomura 2004, Khandekar 2000, Florova 2002, Revill 2001, Li 2005, Heath 1996, Qiu 1999, Choi 2000b, Scarsdale 2001, Qiu 2001, Davies 2000, Alhamadsheh 2007a, Wang 2007, Alhamadsheh 2007b, Sachdeva 2008b]
- FabH; further papers [Ashek 2007, Huynh 2009, Matsumoto 2009, BRENDA reference 702601, Li 2009, Singh 2008, Singh 2009, Veyron-Churlet 2009, Al-Balas 2009, Wen 2009, Pereira 2012, Lv 2010, Yang 2012, Li 2011a, Li 2011b, Zhang 2011, Li 2012, Song 2014, Wang 2013, Li 2014, Misra 2013, Ramamoorthy 2013, Mittal 2015, Shamim 2015, Kuo 2014]
- FabH; further papers [Nanson 2015, Meng 2018, Zhou 2017, Patil 2016, Cao 2016, Nofiani 2019, Yu 2016, Alhamadsheh 2008, Alhamadsheh 2007c]
- FabH1; Bacillus subtilis [Yu 2016, Choi 2000c]
- FabH1 (isoform); Shewanella oneidensis [Meng 2018]
- FabH2; Bacillus subtilis [Yu 2016, Choi 2000c]
- FabH2 (isoform); Shewanella oneidensis [Meng 2018]
- FabH3 (isoform); Shewanella oneidensis [Meng 2018]
- FabHA; Bacillus subtilis [Choi 2000c]
- FabHB; Bacillus subtilis [Choi 2000c]
- fatty acid biosynthesis, enzyme H; Escherichia coli [Ramamoorthy 2013]
- fatty acid synthase type II condensing enzyme; Cuphea wrightii [Abbadi 2000a]
- FdmS; Streptomyces griseus [Nofiani 2019]
- FrenI/FrnI; Streptomyces roseofulvus [Nofiani 2019]
- HedS; Streptomyces griseoruber [Nofiani 2019]
- hiFabH; Haemophilus influenzae [Castillo 2008]
- initiation ketosynthase; Synechococcus sp. [Kuo 2014]
- JcKAS III; Jatropha curcas [Li 2008]
- KAS III; Streptomyces glaucescens, Escherichia coli, Lactococcus lactis ssp. lactis, Cuphea wrightii, Nicotiana tabacum, Brassica napus, Cuphea hookeriana, Spinacia oleracea, Cuphea lanceolata, Pisum sativum, Enterococcus faecalis, Jatropha curcas, Escherichia coli K-12, Helianthus annuus, Chlorella variabilis, Streptococcus gordonii, Pseudomonas putida, Streptomyces coelicolor, Streptomyces griseus, Streptomyces peucetius, Streptomyces albus, Streptomyces viridochromogenes, Streptomyces antibioticus, Pseudomonas chlororaphis subsp. aurantiaca, Micromonospora echinospora, Corallococcus coralloides, Streptomyces tendae, Streptomyces toxytricini, Streptomyces galilaeus, Micromonospora carbonacea, Pseudomonas aeruginosa, Streptomyces sp. MA347, Streptomyces nodosus subsp. asukaensis, Streptomyces sp. KCTC 11604BP, Streptomyces sp. SN-593, Myxococcus fulvus, Streptomyces sp. 88-682, Micromonospora maris, Streptomyces sp. NRRL 11266, Actinomadura kijaniata, Streptomyces sp. CL190, Polymorphospora rubra, Streptomyces sp. SF2575, Streptomyces pactum, Dactylosporangium aurantiacum subsp. hamdenensis, Actinoplanes deccanensis, Streptomyces sp. NRRL 12068, Streptomyces sp. A2991200, Streptomyces sp. CM020, Streptomyces roseofulvus, Streptomyces griseoruber, Acinetobacter baumannii [Han 1998, Lai 2003, Khandekar 2000, Abbadi 2000a, Dehesh 2001, Brueck 1996, Jones 2003, Jeong 2007, Li 2008, Lee 2009a, Lee 2009b, Gonzalez-Mellado 2010, Misra 2013, Shamim 2015, Nofiani 2019, Lee 2018]
- KAS III-like protein; Streptomyces pactum [Abugrain 2017]
- KAS IIIA; Perilla frutescens [Hwang 2000]
- KAS IIIB; Perilla frutescens [Hwang 2000]
- KAS-III; Spinacia oleracea, Streptomyces toxytricini [Clough 1992, Zhang 2019]
- KAS3a; Perilla frutescens [Hwang 2000]
- KAS3b; Perilla frutescens [Hwang 2000]
- KASIII; Streptomyces glaucescens, Cuphea wrightii, Plasmodium falciparum, Mycobacterium tuberculosis, Shewanella oneidensis [Smirnova 2001, Abbadi 2000b, Alhamadsheh 2007a, Sachdeva 2008c, Lee 2009c, Meng 2018]
- KijB; Actinomadura kijaniata [Nofiani 2019]
- LstA (subunit); Streptomyces toxytricini [Zhang 2019]
- LstAB; Streptomyces toxytricini [Zhang 2019, Nofiani 2019]
- LstB (subunit); Streptomyces toxytricini [Zhang 2019]
- mtFabH; Mycobacterium tuberculosis [Sachdeva 2008a, Sachdeva 2008c, Castillo 2008]
- MxnB; Myxococcus fulvus [Nofiani 2019]
- nmFabH; Neisseria meningitidis [Castillo 2008]
- NphT7; Streptomyces sp. CL190 [Nofiani 2019]
- NzsF; Streptomyces sp. MA347 [Nofiani 2019]
- paFabH; Pseudomonas aeruginosa [Castillo 2008]
- PpyS; Pseudomonas putida [Nofiani 2019]
- PqsBC; Pseudomonas aeruginosa [Nofiani 2019]
- PqsD; Pseudomonas aeruginosa [Nofiani 2019]
- PtmR; Streptomyces pactum [Abugrain 2017, Nofiani 2019]
- RedP; Streptomyces coelicolor [Nofiani 2019]
- RevR; Streptomyces sp. SN-593 [Nofiani 2019]
- RkD; Streptomyces sp. 88-682 [Nofiani 2019]
- saFabH; Staphylococcus aureus [Castillo 2008]
- SalQ/Orf12; Streptomyces albus [Nofiani 2019]
- short-chain condensing enzyme; Pisum sativum [Jones 2003]
- spFabH; Streptococcus pneumoniae [Castillo 2008]
- spyFabH; Streptococcus pneumoniae, Streptococcus pyogenes [Castillo 2008]
- SsfN; Streptomyces sp. SF2575 [Nofiani 2019]
- TcsB; Streptomyces sp. KCTC 11604BP [Nofiani 2019]
- ThgI; Polymorphospora rubra [Nofiani 2019]
- TiaF; Dactylosporangium aurantiacum subsp. hamdenensis, Actinoplanes deccanensis [Nofiani 2019]
- Tmn15; Streptomyces sp. NRRL 11266 [Nofiani 2019]

References:
[Clough 1992] Clough, R.; Matthis, A.L.; Barnum, S.R.; Jaworski, J.G. Purification and characterization of 3-ketoacyl-acyl carrier protein synthase III from spinach. A condensing enzyme utilizing acetyl-coenzyme A to initiate fatty acid synthesis (1992), J. Biol. Chem., 267, 20992-20998.
[Han 1998] Han, L.; Lobo, S.; Reynolds, K.A. Characterization of beta-ketoacyl-acyl carrier protein synthase III from Streptomyces glaucescens and its role in initiation of fatty acid biosynthesis (1998), J. Bacteriol., 180, 4481-4486.
[Bao 1999] Bao, W.; Sheldon, P.J.; Hutchinson, C.R. Purification and properties of the Streptomyces peucetius DpsC beta-ketoacyl:acyl carrier protein synthase III that specifies the propionate-starter unit for type II polyketide biosynthesis (1999), Biochemistry, 38, 9752-9757.
[Choi 2000a] Choi, K.H.; Heath, R.J.; Rock, C.O. beta-ketoacyl-acyl carrier protein synthase III (FabH) is a determining factor in branched-chain fatty acid biosynthesis (2000), J. Bacteriol., 182, 365-370.
[Smirnova 2001] Smirnova, N.; Reynolds, K.A. Engineered fatty acid biosynthesis in Streptomyces by altered catalytic function of beta-ketoacyl-acyl carrier protein synthase III (2001), J. Bacteriol., 183, 2335-2342.
[Khandekar 2001] Khandekar, S.S.; Gentry, D.R.; Van Aller, G.S.; Warren, P.; Xiang, H.; Silverman, C.; Doyle, M.L.; Chambers, P.A.; Konstantinidis, A.K.; Brandt, M.; Daines, R.A.; Lonsdale, J.T. Identification, substrate specificity, and inhibition of the Streptococcus pneumoniae beta-ketoacyl-acyl carrier protein synthase III (FabH) (2001), J. Biol. Chem., 276, 30024-30030.
[He 2002] He, X.; Reynolds, K.A. Purification, characterization, and identification of novel inhibitors of the beta-ketoacyl-acyl carrier protein synthase III (FabH) from Staphylococcus aureus (2002), Antimicrob. Agents Chemother., 46, 1310-1318.
[Lai 2003] Lai, C.Y.; Cronan, J.E. beta-Ketoacyl-acyl carrier protein synthase III (FabH) is essential for bacterial fatty acid synthesis (2003), J. Biol. Chem., 278, 51494-51503.
[Brown 2005] Brown, A.K.; Sridharan, S.; Kremer, L.; Lindenberg, S.; Dover, L.G.; Sacchettini, J.C.; Besra, G.S. Probing the mechanism of the Mycobacterium tuberculosis beta-ketoacyl-ACP synthase III mtFabH: Factors influencing catalysis and substrate specificity (2005), J. Biol. Chem., 280, 32539-32547.
[Musayev 2005] Musayev, F.; Sachdeva, S.; Scarsdale, J.N.; Reynolds, K.A.; Wright, H.T. Crystal structure of a substrate complex of Mycobacterium tuberculosis beta-ketoacyl-acyl carrier protein synthase III (FabH) with lauroyl-coenzyme A (2005), J. Mol. Biol., 346, 1313-1321.
[Qiu 2005] Qiu, X.; Choudhry, A.E.; Janson, C.A.; Grooms, M.; Daines, R.A.; Lonsdale, J.T.; Khandekar, S.S. Crystal structure and substrate specificity of the beta-ketoacyl-acyl carrier protein synthase III (FabH) from Staphylococcus aureus (2005), Protein Sci., 14, 2087-2094.
[Janson 2000] Janson, C.A.; Konstantinidis, A.K.; Lonsdale, J.T.; Qiu, X. Crystallization of Escherichia coli beta-ketoacyl-ACP synthase III and the use of a dry flash-cooling technique for data collection (2000), Acta Crystallogr. Sect. D, 56, 747-748.
[He 2004] He, X.; Reeve, A.M.; Desai, U.R.; Kellogg, G.E.; Reynolds, K.A. 1,2-dithiole-3-ones as potent inhibitors of the bacterial 3-ketoacyl acyl carrier protein synthase III (FabH) (2004), Antimicrob. Agents Chemother., 48, 3093-3102.
[Kiatpapan 2001] Kiatpapan, P.; Kobayashi, H.; Sakaguchi, M.; Ono, H.; Yamashita, M.; Kaneko, Y.; Murooka, Y. Molecular characterization of Lactobacillus plantarum genes for beta-ketoacyl-acyl carrier protein synthase III (fabH) and acetyl coenzyme A carboxylase (accBCDA), which are essential for fatty acid biosynthesis (2001), Appl. Environ. Microbiol., 67, 426-433.
[Nomura 2004] Nomura, C.T.; Taguchi, K.; Taguchi, S.; Doi, Y. Coexpression of genetically engineered 3-ketoacyl-ACP synthase III (fabH) and polyhydroxyalkanoate synthase (phaC) genes leads to short-chain-length-medium-chain-length polyhydroxyalkanoate copolymer production from glucose in Escherichia coli JM109 (2004), Appl. Environ. Microbiol., 70, 999-1007.
[Khandekar 2000] Khandekar, S.S.; Konstantinidis, A.K.; Silverman, C.; Janson, C.A.; McNulty, D.E.; Nwagwu, S.; Van Aller, G.S.; Doyle, M.L.; Kane, J.F.; Qiu, X.; Lonsdale, J. Expression, purification, and crystallization of the Escherichia coli selenomethionyl beta-ketoacyl-acyl carrier protein synthase III (2000), Biochem. Biophys. Res. Commun., 270, 100-107.
[Abbadi 2000a] Abbadi, A.; Brummel, M.; Schutt, B.S.; Slabaugh, M.B.; Schuch, R.; Spener, F. Reaction mechanism of recombinant 3-oxoacyl-(acyl-carrier-protein) synthase III from Cuphea wrightii embryo, a fatty acid synthase type II condensing enzyme (2000), Biochem. J., 345, 153-160.
[Florova 2002] Florova, G.; Kazanina, G.; Reynolds, K.A. Enzymes involved in fatty acid and polyketide biosynthesis in Streptomyces glaucescens: role of FabH and FabD and their acyl carrier protein specificity (2002), Biochemistry, 41, 10462-10471.
[Revill 2001] Revill, W.P.; Bibb, M.J.; Scheu, A.K.; Kieser, H.J.; Hopwood, D.A. beta-Ketoacyl acyl carrier protein synthase III (FabH) is essential for fatty acid biosynthesis in Streptomyces coelicolor A3(2) (2001), J. Bacteriol., 183, 3526-3530.
[Li 2005] Li, Y.; Florova, G.; Reynolds, K.A. Alteration of the fatty acid profile of Streptomyces coelicolor by replacement of the initiation enzyme 3-ketoacyl acyl carrier protein synthase III (FabH) (2005), J. Bacteriol., 187, 3795-3799.
[Tsay 1992] Tsay, J.T.; Oh, W.; Larson, T.J.; Jackowski, S.; Rock, C.O. Isolation and characterization of the beta-ketoacyl-acyl carrier protein synthase III gene (fabH) from Escherichia coli K-12 (1992), J. Biol. Chem., 267, 6807-6814.
[Heath 1996] Heath, R.J.; Rock, C.O. Inhibition of beta-ketoacyl-acyl carrier protein synthase III (FabH) by acyl-acyl carrier protein in Escherichia coli (1996), J. Biol. Chem., 271, 10996-11000.
[Qiu 1999] Qiu, X.; Janson, C.A.; Konstantinidis, A.K.; Nwagwu, S.; Silverman, C.; Smith, W.W.; Khandekar, S.; Lonsdale, J.; Abdel-Meguid, S.S. Crystal structure of beta-ketoacyl-acyl carrier protein synthase III. A key condensing enzyme in bacterial fatty acid biosynthesis (1999), J. Biol. Chem., 274, 36465-36471.
[Choi 2000b] Choi, K.H.; Kremer, L.; Besra, G.S.; Rock, C.O. Identification and substrate specificity of beta-ketoacyl (acyl carrier protein) synthase III (mtFabH) from Mycobacterium tuberculosis (2000), J. Biol. Chem., 275, 28201-28207.
[Scarsdale 2001] Scarsdale, J.N.; Kazanina, G.; He, X.; Reynolds, K.A.; Wright, H.T. Crystal structure of the Mycobacterium tuberculosis beta-ketoacyl-acyl carrier protein synthase III (2001), J. Biol. Chem., 276, 20516-20522.
[Nie 2005] Nie, Z.; Perretta, C.; Lu, J.; Su, Y.; Margosiak, S.; Gajiwala, K.S.; Cortez, J.; Nikulin, V.; Yager, K.M.; Appelt, K.; Chu, S. Structure-based design, synthesis, and study of potent inhibitors of beta-ketoacyl-acyl carrier protein synthase III as potential antimicrobial agents (2005), J. Med. Chem., 48, 1596-1609.
[Qiu 2001] Qiu, X.; Janson, C.A.; Smith, W.W.; Head, M.; Lonsdale, J.; Konstantinidis, A.K. Refined structures of beta-ketoacyl-acyl carrier protein synthase III (2001), J. Mol. Biol., 307, 341-356.
[Hwang 2000] Hwang, S.K.; Hwang, Y.S. Molecular cloning and functional expression of Perilla frutescens 3-ketoacyl-(acyl carrier protein) synthase III (2000), Mol. Cells, 10, 375-381.
[Abbadi 2000b] Abbadi, A.; Brummel, M.; Spener, F. Knockout of the regulatory site of 3-ketoacyl-ACP synthase III enhances short- and medium-chain acyl-ACP synthesis (2000), Plant J., 24, 1-9.
[Dehesh 2001] Dehesh, K.; Tai, H.; Edwards, P.; Byrne, J.; Jaworski, J.G. Overexpression of 3-ketoacyl-acyl-carrier protein synthase IIIs in plants reduces the rate of lipid synthesis (2001), Plant Physiol., 125, 1103-1114.
[Brueck 1996] Brueck, F.M.; Brummel, M.; Schuch, R.; Spener, F. In-vitro evidence for feed-back regulation of beta-ketoacyl-acyl carrier protein synthase III in medium-chain fatty acid biosynthesis (1996), Planta, 198, 271-278.
[Jones 2003] Jones, A.L.; Gane, A.M.; Herbert, D.; Willey, D.L.; Rutter, A.J.; Kille, P.; Dancer, J.E.; Harwood, J.L. beta-Ketoacyl-acyl carrier protein synthase III from pea (Pisum sativum L.): properties, inhibition by a novel thiolactomycin analogue and isolation of a cDNA clone encoding the enzyme (2003), Planta, 216, 752-761.
[Davies 2000] Davies, C.; Heath, R.J.; White, S.W.; Rock, C.O. The 1.8 A crystal structure and active-site architecture of beta-ketoacyl-acyl carrier protein synthase III (FabH) from Escherichia coli (2000), Structure, 8, 185-195.
[Alhamadsheh 2007a] Alhamadsheh, M.M.; Waters, N.C.; Huddler, D.P.; Kreishman-Deitrick, M.; Florova, G.; Reynolds, K.A. Synthesis and biological evaluation of thiazolidine-2-one 1,1-dioxide as inhibitors of Escherichia coli beta-ketoacyl-ACP-synthase III (FabH) (2007), Bioorg. Med. Chem. Lett., 17, 879-883.
[Wang 2007] Wang, J.; Kodali, S.; Lee, S.H.; Galgoci, A.; Painter, R.; Dorso, K.; Racine, F.; Motyl, M.; Hernandez, L.; Tinney, E.; Colletti, S.L.; Herath, K.; Cummings, R.; Salazar, O.; Gonzalez, I.; Basilio, A.; Vicente, F.; Genilloud, O.; Pelaez, F.; Jayasuriya, H.; Young, K.; Cully, D.F.; Singh, S.B. Discovery of platencin, a dual FabF and FabH inhibitor with in vivo antibiotic properties (2007), Proc. Natl. Acad. Sci. USA, 104, 7612-7616.
[Sachdeva 2008a] Sachdeva, S.; Musayev, F.; Alhamadsheh, M.M.; Neel Scarsdale, J.; Tonie Wright, H.; Reynolds, K.A. Probing reactivity and substrate specificity of both subunits of the dimeric Mycobacterium tuberculosis FabH using alkyl-CoA disulfide inhibitors and acyl-CoA substrates (2008), Bioorg. Chem., 36, 85-90.
[Jeong 2007] Jeong, K.; Lee, J.; Kim, Y. Homology modeling and docking study of beta-ketoacyl acyl carrier protein synthase III from Enterococcus faecalis (2007), Bull. Korean Chem. Soc., 28, 1335-1340.
[Alhamadsheh 2007b] Alhamadsheh, M.M.; Musayev, F.; Komissarov, A.A.; Sachdeva, S.; Wright, H.T.; Scarsdale, N.; Florova, G.; Reynolds, K.A. Alkyl-CoA disulfides as inhibitors and mechanistic probes for FabH enzymes (2007), Chem. Biol., 14, 513-524.
[Sachdeva 2008b] Sachdeva, S.; Musayev, F.N.; Alhamadsheh, M.M.; Scarsdale, J.N.; Wright, H.T.; Reynolds, K.A. Separate entrance and exit portals for ligand traffic in Mycobacterium tuberculosis FabH (2008), Chem. Biol., 15, 402-412.
[Ashek 2007] Ashek, A.; San Juan, A.A.; Cho, S.J. HQSAR study of beta-ketoacyl-acyl carrier protein synthase III (FabH) inhibitors (2007), J. Enzyme Inhib. Med. Chem., 22, 7-14.
[Sachdeva 2008c] Sachdeva, S.; Reynolds, K.A. Mycobacterium tuberculosis beta-ketoacyl acyl carrier protein synthase III (mtFabH) assay: principles and method (2008), Methods Mol. Med., 142, 205-213.
[Castillo 2008] Castillo, Y.P.; Perez, M.A. Bacterial beta-ketoacyl-acyl carrier protein synthase III (FabH): an attractive target for the design of new broad-spectrum antimicrobial agents (2008), Mini Rev. Med. Chem., 8, 36-45.
[Li 2008] Li, J.; Li, M.; Wu, P.; Tian, C.; Jiang, H.; Wu, G. Molecular cloning and expression analysis of a gene encoding a putative beta-ketoacyl-acyl carrier protein (ACP) synthase III (KAS III) from Jatropha curcas (2008), Tree Physiol., 28, 921-927.
[Huynh 2009] Huynh, K.H.; Natarajan, S.; Song, N.H.; Ngo, P.T.; Ahn, Y.J.; Kim, J.G.; Lee, B.M.; Eo, Y.D.; Kang, L.W. Cloning, expression, crystallization and preliminary X-ray crystallographic analysis of beta-ketoacyl-ACP synthase III (FabH) from Xanthomonas oryzae pv. oryzae (2009), Acta Crystallogr. Sect. F, 65, 460-462.
[Matsumoto 2009] Matsumoto, K.; Murata, T.; Nagao, R.; Nomura, C.T.; Arai, S.; Arai, Y.; Takase, K.; Nakashita, H.; Taguchi, S.; Shimada, H. Production of short-chain-length/medium-chain-length polyhydroxyalkanoate (PHA) copolymer in the plastid of Arabidopsis thaliana using an engineered 3-ketoacyl-acyl carrier protein synthase III (2009), Biomacromolecules, 10, 686-690.
[BRENDA reference 702601] BRENDA reference 702601 
[Lee 2009a] Lee, J.Y.; Jeong, K.W.; Lee, J.U.; Kang, D.I.; Kim, Y. Novel E. coli beta-ketoacyl-acyl carrier protein synthase III inhibitors as targeted antibiotics (2009), Bioorg. Med. Chem., 17, 1506-1513.
[Lee 2009b] Lee, J.Y.; Jeong, K.W.; Shin, S.; Lee, J.U.; Kim, Y. Antimicrobial natural products as beta-ketoacyl-acyl carrier protein synthase III inhibitors (2009), Bioorg. Med. Chem., 17, 5408-5413.
[Li 2009] Li, H.Q.; Shi, L.; Li, Q.S.; Liu, P.G.; Luo, Y.; Zhao, J.; Zhu, H.L. Synthesis of C(7) modified chrysin derivatives designing to inhibit beta-ketoacyl-acyl carrier protein synthase III (FabH) as antibiotics (2009), Bioorg. Med. Chem., 17, 6264-6269.
[Singh 2008] Singh, S.; Soni, L.; Gupta, M.; Prabhakar, Y.; Kaskhedikar, S. QSAR studies on benzoylaminobenzoic acid derivatives as inhibitors of beta-ketoacyl-acyl carrier protein synthase III (2008), Eur. J. Med. Chem., 43, 1071-1080.
[Singh 2009] Singh, A.K.; Zhang, Y.M.; Zhu, K.; Subramanian, C.; Li, Z.; Jayaswal, R.K.; Gatto, C.; Rock, C.O.; Wilkinson, B.J. FabH selectivity for anteiso branched-chain fatty acid precursors in low-temperature adaptation in Listeria monocytogenes (2009), FEMS Microbiol. Lett., 301, 188-192.
[Veyron-Churlet 2009] Veyron-Churlet, R.; Molle, V.; Taylor, R.C.; Brown, A.K.; Besra, G.S.; Zanella-Cleon, I.; Fuetterer, K.; Kremer, L. The Mycobacterium tuberculosis beta-ketoacyl-acyl carrier protein synthase III activity is inhibited by phosphorylation on a single threonine residue (2009), J. Biol. Chem., 284, 6414-6424.
[Lee 2009c] Lee, P.J.; Bhonsle, J.B.; Gaona, H.W.; Huddler, D.P.; Heady, T.N.; Kreishman-Deitrick, M.; Bhattacharjee, A.; McCalmont, W.F.; Gerena, L.; Lopez-Sanchez, M.; Roncal, N.E.; Hudson, T.H.; Johnson, J.D.; Prigge, S.T.; Waters, N.C. Targeting the fatty acid biosynthesis enzyme, beta-ketoacyl-acyl carrier protein synthase III (PfKASIII), in the identification of novel antimalarial agents (2009), J. Med. Chem., 52, 952-963.
[Al-Balas 2009] Al-Balas, Q.; Anthony, N.G.; Al-Jaidi, B.; Alnimr, A.; Abbott, G.; Brown, A.K.; Taylor, R.C.; Besra, G.S.; McHugh, T.D.; Gillespie, S.H.; Johnston, B.F.; Mackay, S.P.; Coxon, G.D. Identification of 2-aminothiazole-4-carboxylate derivatives active against Mycobacterium tuberculosis H37Rv and the beta-ketoacyl-ACP synthase mtFabH (2009), PLoS ONE, 4, e5617.
[Wen 2009] Wen, L.; Chmielowski, J.N.; Bohn, K.C.; Huang, J.K.; Timsina, Y.N.; Kodali, P.; Pathak, A.K. Functional expression of Francisella tularensis FabH and FabI, potential antibacterial targets (2009), Protein Expr. Purif., 65, 83-91.
[Pereira 2012] Pereira, J.H.; Goh, E.B.; Keasling, J.D.; Beller, H.R.; Adams, P.D. Structure of FabH and factors affecting the distribution of branched fatty acids in Micrococcus luteus (2012), Acta Crystallogr. Sect. D, 68, 1320-1328.
[Du 2010] Du, Y.; Gisselberg, J.E.; Johnson, J.D.; Lee, P.J.; Prigge, S.T.; Bachmann, B.O. Lactococcus lactis fabH, encoding beta-ketoacyl-acyl carrier protein synthase, can be functionally replaced by the Plasmodium falciparum congener (2010), Appl. Environ. Microbiol., 76, 3959-3966.
[Lv 2010] Lv, P.C.; Sun, J.; Luo, Y.; Yang, Y.; Zhu, H.L. Design, synthesis, and structure-activity relationships of pyrazole derivatives as potential FabH inhibitors (2010), Bioorg. Med. Chem. Lett., 20, 4657-4660.
[Yang 2012] Yang, Y.S.; Zhang, F.; Gao, C.; Zhang, Y.B.; Wang, X.L.; Tang, J.F.; Sun, J.; Gong, H.B.; Zhu, H.L. Discovery and modification of sulfur-containing heterocyclic pyrazoline derivatives as potential novel class of beta-ketoacyl-acyl carrier protein synthase III (FabH) inhibitors (2012), Bioorg. Med. Chem. Lett., 22, 4619-4624.
[Li 2011a] Li, Z.L.; Li, Q.S.; Zhang, H.J.; Hu, Y.; Zhu, D.D.; Zhu, H.L. Design, synthesis and biological evaluation of urea derivatives from o-hydroxybenzylamines and phenylisocyanate as potential FabH inhibitors (2011), Bioorg. Med. Chem., 19, 4413-4420.
[Li 2011b] Li, H.Q.; Luo, Y.; Zhu, H.L. Discovery of vinylogous carbamates as a novel class of beta-ketoacyl-acyl carrier protein synthase III (FabH) inhibitors (2011), Bioorg. Med. Chem., 19, 4454-4459.
[Zhang 2011] Zhang, H.J.; Zhu, D.D.; Li, Z.L.; Sun, J.; Zhu, H.L. Synthesis, molecular modeling and biological evaluation of beta-ketoacyl-acyl carrier protein synthase III (FabH) as novel antibacterial agents (2011), Bioorg. Med. Chem., 19, 4513-4519.
[Li 2012] Li, Y.; Luo, Y.; Hu, Y.; Zhu, D.D.; Zhang, S.; Liu, Z.J.; Gong, H.B.; Zhu, H.L. Design, synthesis and antimicrobial activities of nitroimidazole derivatives containing 1,3,4-oxadiazole scaffold as FabH inhibitors (2012), Bioorg. Med. Chem., 20, 4316-4322.
[Gonzalez-Mellado 2010] Gonzalez-Mellado, D.; von Wettstein-Knowles, P.; Garces, R.; Martinez-Force, E. The role of beta-ketoacyl-acyl carrier protein synthase III in the condensation steps of fatty acid biosynthesis in sunflower (2010), Planta, 231, 1277-1289.
[Cheng 2013] Cheng, K.; Xue, J.Y.; Zhu, H.L. Design, synthesis and antibacterial activity studies of thiazole derivatives as potent ecKAS III inhibitors (2013), Bioorg. Med. Chem. Lett., 23, 4235-4238.
[Song 2014] Song, X.; Yang, Y.; Zhao, J.; Chen, Y. Synthesis and antibacterial activity of cinnamaldehyde acylhydrazone with a 1,4-benzodioxan fragment as a novel class of potent beta-ketoacyl-acyl carrier protein synthase III (FabH) inhibitor (2014), Chem. Pharm. Bull., 62, 1110-1118.
[Wang 2013] Wang, Y.; Ma, S. Recent advances in inhibitors of bacterial fatty acid synthesis type II (FASII) system enzymes as potential antibacterial agents (2013), ChemMedChem, 8, 1589-1608.
[Li 2014] Li, J.R.; Li, D.D.; Wang, R.R.; Sun, J.; Dong, J.J.; Du, Q.R.; Fang, F.; Zhang, W.M.; Zhu, H.L. Design and synthesis of thiazole derivatives as potent FabH inhibitors with antibacterial activity (2014), Eur. J. Med. Chem., 75, 438-447.
[Misra 2013] Misra, N.; Patra, M.; Panda, P.; Sukla, L.; Mishra, B. Homology modeling and docking studies of FabH (beta-ketoacyl-ACP synthase III) enzyme involved in type II fatty acid biosynthesis of Chlorella variabilis: a potential algal feedstock for biofuel production (2013), J. Biomol. Struct. Dyn., 31, 241-257.
[Ramamoorthy 2013] Ramamoorthy, D.; Turos, E.; Guida, W.C. Identification of a new binding site in E. coli FabH using molecular dynamics simulations: validation by computational alanine mutagenesis and docking studies (2013), J. Chem. Inf. Model., 53, 1138-1156.
[Mittal 2015] Mittal, A.; Johnson, M.E. Conformational diversity of bacterial FabH: implications for molecular recognition specificity (2015), J. Mol. Graph. Model., 55, 115-122.
[Shamim 2015] Shamim, A.; Abbasi, S.W.; Azam, S.S. Structural and dynamical aspects of Streptococcus gordonii FabH through molecular docking and MD simulations (2015), J. Mol. Graph. Model., 60, 180-196.
[Kuo 2014] Kuo, J.; Khosla, C. The initiation ketosynthase (FabH) is the sole rate-limiting enzyme of the fatty acid synthase of Synechococcus sp. PCC 7002 (2014), Metab. Eng., 22, 53-59.
[Nanson 2015] Nanson, J.D.; Himiari, Z.; Swarbrick, C.M.; Forwood, J.K. Structural characterisation of the beta-ketoacyl-acyl carrier protein synthases, FabF and FabH, of Yersinia pestis (2015), Sci. Rep., 5, 14797.
[Abugrain 2017] Abugrain, M.E.; Brumsted, C.J.; Osborn, A.R.; Philmus, B.; Mahmud, T. A highly promiscuous beta-ketoacyl-ACP synthase (KAS) III-like protein is involved in pactamycin biosynthesis (2017), ACS Chem. Biol., 12, 362-366 .
[Meng 2018] Meng, Q.; Liang, H.; Gao, H. Roles of multiple KASIII homologues of Shewanella oneidensis in initiation of fatty acid synthesis and in cerulenin resistance (2018), Biochim. Biophys. Acta, 1863, 1153-1163 .
[Zhou 2017] Zhou, Y.; Yang, Y.S.; Song, X.D.; Lu, L.; Zhu, H.L. Study of Schiff-base-derived with dioxygenated rings and nitrogen heterocycle as potential beta-ketoacyl-acyl carrier protein synthase III (FabH) inhibitors (2017), Chem. Pharm. Bull., 65, 178-185 .
[Patil 2016] Patil, K.; Wakkar, L.; Undare, S.; Kolekar, G.; Deshmukh, M.; Choudhari, P.; Anbhule, P. Selective synthesis of 10,11-dihydrochromeno[4,3-b]chromene-6,8(7H,9H)-dione using copper oxide nanoparticles for potential inhibitors of beta-ketoacyl-[acyl-carrier-protein] synthase III of Mycobacterium tuberculosis (2016), Indian J. Chem., 55B, 1151-1159 .
[Zhang 2019] Zhang, D.; Zhang, F.; Liu, W. A KAS-III heterodimer in lipstatin biosynthesis nondecarboxylatively condenses C8 and C14 fatty acyl-CoA substrates by a variable mechanism during the establishment of a C22 aliphatic skeleton (2019), J. Am. Chem. Soc., 141, 3993-4001 .
[Cao 2016] Cao, W.; Ma, W.; Zhang, B.; Wang, X.; Chen, K.; Li, Y.; Ouyang, P. Improved pinocembrin production in Escherichia coli by engineering fatty acid synthesis (2016), J. Ind. Microbiol. Biotechnol., 43, 557-566 .
[Nofiani 2019] Nofiani, R.; Philmus, B.; Nindita, Y.; Mahmud, T. 3-Ketoacyl-ACP synthase (KAS) III homologues and their roles in natural product biosynthesis (2019), MedChemComm, 10, 1517-1530 .
[Lee 2018] Lee, W.C.; Jeong, M.C.; Lee, Y.; Kwak, C.; Lee, J.Y.; Kim, Y. Structure and substrate specificity of beta-ketoacyl-acyl carrier protein synthase III from Acinetobacter baumannii (2018), Mol. Microbiol., 108, 567-577 .
[Yu 2016] Yu, Y.; Ma, J.; Miao, X.; Wang, H. Biological function research of 3-ketoacyl ACP synthase III from different bacteria (2016), Prog. Biochem. Biophys., 43, 1004-1012 .
[Alhamadsheh 2008] Alhamadsheh, M.; Waters, N.; Sachdeva, S.; Lee, P.; Reynolds, K. Synthesis and biological evaluation of novel sulfonyl-naphthalene-1,4-diols as FabH inhibitors (2008), Bioorg. Med. Chem. Lett., 18, 6402-6405 .
[Alhamadsheh 2007c] Alhamadsheh, M.; Musayev, F.; Komissarov, A.; Sachdeva, S.; Wright, H.; Scarsdale, N.; Florova, G.; Reynolds, K. Alkyl-CoA disulfides as inhibitors and mechanistic probes for FabH enzymes (2007), Chem. Biol., 14, 513-524 .
[Choi 2000c] Choi, K.; Heath, R.; Rock, C. beta-Ketoacyl-acyl carrier protein synthase III (FabH) is a determining factor in branched-chain fatty acid biosynthesis (2000), J. Bacteriol., 182, 365-370 .